Condurangogenin A
KEGG compound C17767
Also called: Kondurangogenin A

[Properties]
- Formula: C32H42O7
- Exact mass: 538.2931
- Mol weight: 538.67

[Cross-references]
- PubChem: 163311813
- ChEBI: 144388
